Reactions with no subsystem in an organism that the file does not name (part 2 of 3)
Subsystem of OptFlux repository model iMF721, a genome-scale metabolic model of an organism that the file does not name. It holds 397 reactions and 166 genes.

135. Lysophospholipase L2 (2-acylglycerophosphoethanolamine, n-C16:0), EC 3.1.1.5
   H2O + 2-Acyl-sn-glycero-3-phosphoethanolamine (n-C16:0) <=> H+ + Palmitate + Glycerophosphoethanolamine  (cytosol)
   Genes: (PSHAa0373) or (PSHAa0051)

136. Phospholipase A1 (phosphatidylethanolamine, n-C16:0) (periplasm), EC 3.1.1.32
   H2O + phosphatidylethanolamine dihexadecanoyl <=> H+ + Palmitate + 2-Acyl-sn-glycero-3-phosphoethanolamine (n-C16:0)  (cytosol)
   Genes: PSHAa0175

137. Lysophospholipase L1 (2-acylglycerophosphotidate, n-C16:0) (periplasm), EC 3.1.1.5
   H2O + 1-hexadecanoyl-sn-glycerol 3-phosphate <=> H+ + Glycerol-3-phosphate + Palmitate  (cytosol)
   Genes: (PSHAa0373) or (PSHAa0051)

138. Phosphatidylglycerol synthase (n-C16:1), EC 2.7.8.5
   Glycerol-3-phosphate + CDP-1,2-dihexadec-9-enoylglycerol <=> CMP + Phosphatidylglycerophosphate dihexadec-9-enoyl  (cytosol)
   Genes: PSHAb0226 and PSHAa1914

139. phosphatidylglycerol phosphate phosphatase (n-C16:1), EC 3.1.3.27
   H2O + Phosphatidylglycerophosphate dihexadec-9-enoyl => Phosphate + H+ + Phosphatidylglycerol dihexadec-9-enoyl  (cytosol)
   Genes: PSHAa2368

140. Phospholipase A1 (phosphatidylglycerol, n-C16:1) (periplasm), EC 3.1.1.32
   H2O + Phosphatidylglycerol dihexadec-9-enoyl <=> H+ + hexadecenoate + 2-Acyl-sn-glycero-3-phosphoglycerol hexadec-9-enoyl  (cytosol)
   Genes: PSHAa0175

141. Phospholipase A1 (phosphatidylethanolamine, n-C16:1) (periplasm), EC 3.1.1.32
   H2O + phosphatidylethanolamine dihexadec-9enoyl <=> H+ + hexadecenoate + 2-Acyl-sn-glycero-3-phosphoethanolamine hexadec-9-enoyl  (cytosol)
   Genes: PSHAa0175

142. Phospholipase A1 (phosphatidate, n-C16:1) (periplasm), EC 3.1.1.32
   H2O + 1,2-dihexadec-9-enoyl-sn-glycerol 3-phosphate <=> H+ + hexadecenoate + 2-hexadec-9-enoyl-sn-glycerol 3-phosphate  (cytosol)
   Genes: PSHAa0175

143. Lysophospholipase L2 (2-acylglycerophosphoglycerol, n-C16:1), EC 3.1.1.5
   H2O + 2-Acyl-sn-glycero-3-phosphoglycerol hexadec-9-enoyl <=> H+ + Glycerophosphoglycerol + hexadecenoate  (cytosol)
   Genes: (PSHAa0373) or (PSHAa0051)

144. Lysophospholipase L1 (2-acylglycerophosphoglycerol, n-C14:1) (periplasm), EC 3.1.1.5
   H2O + 1-Acyl-sn-glycero-3-phosphoglycerol tetradec-7-enoyl <=> H+ + Glycerophosphoglycerol + tetradecenoate  (cytosol)
   Genes: (PSHAa0373) or (PSHAa0051)

145. Lysophospholipase L1 (2-acylglycerophosphoglycerol, n-C14:0) (periplasm), EC 3.1.1.5
   H2O + 1-Acyl-sn-glycero-3-phosphoglycerol tetradecanoyl <=> H+ + Glycerophosphoglycerol + Myristic acid  (cytosol)
   Genes: (PSHAa0373) or (PSHAa0051)

146. Lysophospholipase L1 (2-acylglycerophosphoglycerol, n-C18:0) (periplasm), EC 3.1.1.5
   H2O + 1-Acyl-sn-glycero-3-phosphoglycerol octadecanoyl <=> H+ + ocdca + Glycerophosphoglycerol  (cytosol)
   Genes: (PSHAa0373) or (PSHAa0051)

147. Lysophospholipase L2 (2-acylglycerophosphoethanolamine, n-C18:0), EC 3.1.1.5
   H2O + 2-Acyl-sn-glycero-3-phosphoethanolamine (n-C18:0) <=> H+ + Glycerophosphoethanolamine + ocdca  (cytosol)
   Genes: (PSHAa0373) or (PSHAa0051)

148. Lysophospholipase L1 (2-acylglycerophosphoethanolamine, n-C14:0) (periplasm), EC 3.1.1.5
   H2O + 1-Acyl-sn-glycero-3-phosphoethanolamine tetradecanoyl <=> H+ + Glycerophosphoethanolamine + Myristic acid  (cytosol)
   Genes: (PSHAa0373) or (PSHAa0051)

149. Lysophospholipase L2 (2-acylglycerophosphoethanolamine, n-C14:0), EC 3.1.1.5
   H2O + 2-Acyl-sn-glycero-3-phosphoethanolamine tetradecanoyl <=> H+ + Glycerophosphoethanolamine + Myristic acid  (cytosol)
   Genes: (PSHAa0373) or (PSHAa0051)

150. Biomass assembly reaction
   0.05 5-Methyltetrahydrofolate [cytosol] + 5e-05 Acetyl-CoA [cytosol] + 0.001 AMP [cytosol] + 5e-06 CoA [cytosol] + 5e-06 FAD [cytosol] + 0.00215 NAD [cytosol] + 5e-06 NADH [cytosol] + 0.00013 NADP [cytosol] + 0.0004 NADPH [cytosol] + 0.035 Putrescine [cytosol] + 0.007 Spermidine [cytosol] + 3e-06 Succinyl-CoA [cytosol] + 0.003 UDP-glucose [cytosol] + 0.47 Glycogen [cytosol] + 0.0114 Lipooligosaccharide_C39H75O54P5 [cytosol] + 0.001608 DNA [cytosol] + 0.0277812 generic peptidoglycan (mass) [extracellular] + 0.069 Phosphatidylethanolamine [cytosol] + 0.0200076 Phosphatidylglycerol [cytosol] + 0.002818 RNA transcription [cytosol] + 0.000487 Protein [cytosol] + 6.9e-05 1,2-diacyl-sn-glycerol 3-phosphate [cytosol] + 0.010152 Glycerophosphoethanolamine [cytosol] + 40 ATP [cytosol] + 40 H2O [cytosol] => 40 ADP [cytosol] + 40 Phosphate [cytosol] + 40 H+ [cytosol] + Biomass [cytosol]
   Genes: GapFill

151. Phospholipase A2 (phosphatidylglycerol, n-C14:0) (periplasm), EC 3.1.1.4
   H2O + Phosphatidylglycerol ditetradecanoyl <=> H+ + Myristic acid + 1-Acyl-sn-glycero-3-phosphoglycerol tetradecanoyl  (cytosol)
   Genes: PSHAa0175

152. Phospholipase A2 (phosphatidylethanolamine, n-C14:0) (periplasm), EC 3.1.1.4
   H2O + phosphatidylethanolamine ditetradecanoyl <=> H+ + Myristic acid + 1-Acyl-sn-glycero-3-phosphoethanolamine tetradecanoyl  (cytosol)
   Genes: PSHAa0175

153. Phospholipase A1 (phosphatidate, n-C14:0) (periplasm), EC 3.1.1.32
   H2O + 1,2-ditetradecanoyl-sn-glycerol 3-phosphate <=> H+ + Myristic acid + 2-tetradecanoyl-sn-glycerol 3-phosphate  (cytosol)
   Genes: PSHAa0175

154. Phospholipase A1 (phosphatidylethanolamine, n-C14:0) (periplasm), EC 3.1.1.32
   H2O + phosphatidylethanolamine ditetradecanoyl <=> H+ + Myristic acid + 2-Acyl-sn-glycero-3-phosphoethanolamine tetradecanoyl  (cytosol)
   Genes: PSHAa0175

155. Phospholipase A1 (phosphatidylglycerol, n-C14:0) (periplasm), EC 3.1.1.32
   H2O + Phosphatidylglycerol ditetradecanoyl <=> H+ + Myristic acid + 2-Acyl-sn-glycero-3-phosphoglycerol tetradecanoyl  (cytosol)
   Genes: PSHAa0175

156. Lysophospholipase L1 (2-acylglycerophosphotidate, n-C14:0) (periplasm), EC 3.1.1.5
   H2O + 1-tetradecanoyl-sn-glycerol 3-phosphate <=> H+ + Glycerol-3-phosphate + Myristic acid  (cytosol)
   Genes: (PSHAa0373) or (PSHAa0051)

157. Lysophospholipase L2 (2-acylglycerophosphotidate, n-C14:1), EC 3.1.1.5
   H2O + 2-tetradec-7-enoyl-sn-glycerol 3-phosphate <=> H+ + Glycerol-3-phosphate + tetradecenoate  (cytosol)
   Genes: (PSHAa0373) or (PSHAa0051)

158. palmitoyl-glycerol-3-phosphate O-acyltransferase, EC 2.3.1.15
   Glycerol-3-phosphate + Palmitoyl-CoA => CoA + 1-hexadecanoyl-sn-glycerol 3-phosphate  (cytosol)
   Genes: (PSHAa1810 and PSHAa2303) or (PSHAa0142)

159. palmitoyl-1-acylglycerol-3-phosphate O-acyltransferase, EC 2.3.1.51
   Palmitoyl-CoA + 1-hexadecanoyl-sn-glycerol 3-phosphate => CoA + 1,2-dihexadecanoyl-sn-glycerol 3-phosphate  (cytosol)
   Genes: PSHAa2584

160. CDP-diacylglycerol synthetase (n-C16:0), EC 2.7.7.41
   CTP + 1,2-dihexadecanoyl-sn-glycerol 3-phosphate <=> PPi + CDP-1,2-dihexadecanoylglycerol  (cytosol)
   Genes: PSHAa2031

161. Phosphatidylserine syntase (n-C16:0), EC 2.7.8.8
   L-Serine + CDP-1,2-dihexadecanoylglycerol => CMP + H+ + phosphatidylserine dihexadecanoyl  (cytosol)
   Genes: PSHAa1719

162. Phosphatidylserine decarboxylase (n-C16:0), EC 4.1.1.65
   2 H+ + phosphatidylserine dihexadecanoyl <=> CO2 + phosphatidylethanolamine dihexadecanoyl  (cytosol)
   Genes: PSHAa0486

163. Phospholipase A1 (phosphatidate, n-C16:0) (periplasm), EC 3.1.1.32
   H2O + 1,2-dihexadecanoyl-sn-glycerol 3-phosphate <=> H+ + Palmitate + 2-hexadecanoyl-sn-glycerol 3-phosphate  (cytosol)
   Genes: PSHAa0175

164. Lysophospholipase L2 (2-acylglycerophosphoglycerol, n-C16:0), EC 3.1.1.5
   H2O + 2-Acyl-sn-glycero-3-phosphoglycerol hexadecanoyl <=> H+ + Palmitate + Glycerophosphoglycerol  (cytosol)
   Genes: (PSHAa0373) or (PSHAa0051)

165. Lysophospholipase L2 (2-acylglycerophosphoglycerol, n-C14:0), EC 3.1.1.5
   H2O + 2-Acyl-sn-glycero-3-phosphoglycerol tetradecanoyl <=> H+ + Glycerophosphoglycerol + Myristic acid  (cytosol)
   Genes: (PSHAa0373) or (PSHAa0051)

166. Lysophospholipase L2 (2-acylglycerophosphoglycerol, n-C18:0), EC 3.1.1.5
   H2O + 2-Acyl-sn-glycero-3-phosphoglycerol octadecanoyl <=> H+ + ocdca + Glycerophosphoglycerol  (cytosol)
   Genes: (PSHAa0373) or (PSHAa0051)

167. Phospholipase A2 (phosphatidylethanolamine, n-C18:0) (periplasm), EC 3.1.1.4
   H2O + phosphatidylethanolamine dioctadecanoyl <=> 3 H+ + ocdca + L-2-Lysophosphatidylethanolamine  (cytosol)
   Genes: PSHAa0175

168. Phospholipase A2 (phosphatidylethanolamine, n-C18:1) (periplasm), EC 3.1.1.4
   H2O + phosphatidylethanolamine dioctadec-11-enoyl <=> H+ + L-2-Lysophosphatidylethanolamine + octadecenoate  (cytosol)
   Genes: PSHAa0175

169. Lysophospholipase L1 (2-acylglycerophosphoethanolamine, n-C18:0) (periplasm), EC 3.1.1.5
   H2O + H+ + L-2-Lysophosphatidylethanolamine => Glycerophosphoethanolamine + ocdca  (cytosol)
   Genes: (PSHAa0373) or (PSHAa0051)

170. Phospholipase A2 (phosphatidate, n-C18:1) (periplasm), EC 3.1.1.4
   H2O + 1,2-dioctadec-11-enoyl-sn-glycerol 3-phosphate <=> H+ + octadecenoate + 1-octadec-11-enoyl-sn-glycerol 3-phosphate  (cytosol)
   Genes: PSHAa0175

171. Phospholipase A2 (phosphatidylglycerol, n-C18:1) (periplasm), EC 3.1.1.4
   H2O + Phosphatidylglycerol dioctadec-11-enoyl <=> H+ + octadecenoate + 1-Acyl-sn-glycero-3-phosphoglycerol octadec-11-enoyl  (cytosol)
   Genes: PSHAa0175

172. fatty-acid--CoA ligase (octadecenoate), EC 6.2.1.3
   ATP + CoA + H+ + octadecenoate => PPi + AMP + Octadecenoyl-CoA  (cytosol)
   Genes: (PSHAa1394 and PSHAb0502) or (PSHAa2132 and PSHAa2134)

173. Phospholipase A1 (phosphatidylglycerol, n-C18:1) (periplasm), EC 3.1.1.32
   H2O + Phosphatidylglycerol dioctadec-11-enoyl <=> H+ + octadecenoate + 2-Acyl-sn-glycero-3-phosphoglycerol octadec-11-enoyl  (cytosol)
   Genes: PSHAa0175

174. Lysophospholipase L1 (2-acylglycerophosphotidate, n-C18:1) (periplasm), EC 3.1.1.5
   H2O + 1-octadec-11-enoyl-sn-glycerol 3-phosphate <=> H+ + Glycerol-3-phosphate + octadecenoate  (cytosol)
   Genes: (PSHAa0373) or (PSHAa0051)

175. glycerol-3-phosphate acyltransferase (C18:0), EC 2.3.1.15
   Glycerol-3-phosphate + Octadecanoyl-ACP => ACP + 1-octadecanoyl-sn-glycerol 3-phosphate  (cytosol)
   Genes: (PSHAa1810 and PSHAa2303) or (PSHAa0142)

176. 1-octadecanoyl-sn-glycerol 3-phosphate O-acyltransferase (n-C18:0), EC 2.3.1.51
   Octadecanoyl-ACP + 1-octadecanoyl-sn-glycerol 3-phosphate => ACP + 1,2-dioctadecanoyl-sn-glycerol 3-phosphate  (cytosol)
   Genes: PSHAa2584

177. Phosphatidylglycerol synthase (n-C18:1), EC 2.7.8.5
   Glycerol-3-phosphate + CDP-1,2-dioctadec-11-enoylglycerol <=> CMP + Phosphatidylglycerophosphate dioctadec-11-enoyl  (cytosol)
   Genes: PSHAb0226 and PSHAa1914

178. phosphatidylglycerol phosphate phosphatase (n-C18:1), EC 3.1.3.27
   H2O + Phosphatidylglycerophosphate dioctadec-11-enoyl => Phosphate + H+ + Phosphatidylglycerol dioctadec-11-enoyl  (cytosol)
   Genes: PSHAa2368

179. Phosphatidylglycerol synthase (n-C14:0), EC 2.7.8.5
   Glycerol-3-phosphate + CDP-1,2-ditetradecanoylglycerol <=> CMP + Phosphatidylglycerophosphate ditetradecanoyl  (cytosol)
   Genes: PSHAb0226 and PSHAa1914

180. phosphatidylglycerol phosphate phosphatase (n-C14:0), EC 3.1.3.27
   H2O + Phosphatidylglycerophosphate ditetradecanoyl => Phosphate + H+ + Phosphatidylglycerol ditetradecanoyl  (cytosol)
   Genes: PSHAa2368

181. Lysophospholipase L1 (2-acylglycerophosphotidate, n-C14:1) (periplasm), EC 3.1.1.5
   H2O + 1-tetradec-7-enoyl-sn-glycerol 3-phosphate <=> H+ + Glycerol-3-phosphate + tetradecenoate  (cytosol)
   Genes: (PSHAa0373) or (PSHAa0051)

182. glycerol-3-phosphate acyltransferase (C16:1), EC 2.3.1.15
   Glycerol-3-phosphate + Hexadecenoyl-ACP => ACP + 1-hexadec-9-enoyl-sn-glycerol 3-phosphate  (cytosol)
   Genes: (PSHAa1810 and PSHAa2303) or (PSHAa0142)

183. 1-hexadec-7-enoyl-sn-glycerol 3-phosphate O-acyltransferase (n-C16:1), EC 2.3.1.51
   Hexadecenoyl-ACP + 1-hexadec-9-enoyl-sn-glycerol 3-phosphate => ACP + 1,2-dihexadec-9-enoyl-sn-glycerol 3-phosphate  (cytosol)
   Genes: PSHAa2584

184. CDP-diacylglycerol synthetase (n-C16:1), EC 2.7.7.41
   CTP + 1,2-dihexadec-9-enoyl-sn-glycerol 3-phosphate <=> PPi + CDP-1,2-dihexadec-9-enoylglycerol  (cytosol)
   Genes: PSHAa2031

185. Phosphatidylserine syntase (n-C16:1), EC 2.7.8.8
   L-Serine + CDP-1,2-dihexadec-9-enoylglycerol => CMP + H+ + phosphatidylserine dihexadec-9-enoyl  (cytosol)
   Genes: PSHAa1719

186. Phosphatidylserine decarboxylase (n-C16:1), EC 4.1.1.65
   2 H+ + phosphatidylserine dihexadec-9-enoyl <=> CO2 + phosphatidylethanolamine dihexadec-9enoyl  (cytosol)
   Genes: PSHAa0486

187. Phospholipase A2 (phosphatidylethanolamine, n-C16:1) (periplasm), EC 3.1.1.4
   H2O + phosphatidylethanolamine dihexadec-9enoyl <=> H+ + hexadecenoate + 1-Acyl-sn-glycero-3-phosphoethanolamine hexadec-9-enoyl  (cytosol)
   Genes: PSHAa0175

188. Lysophospholipase L2 (2-acylglycerophosphotidate, n-C16:1), EC 3.1.1.5
   H2O + 2-hexadec-9-enoyl-sn-glycerol 3-phosphate <=> H+ + Glycerol-3-phosphate + hexadecenoate  (cytosol)
   Genes: (PSHAa0373) or (PSHAa0051)

189. glycerol-3-phosphate dehydrogenase (menaquinone-8), EC 1.1.99.5
   Glycerol-3-phosphate + Menaquinone 8 => Glycerone-phosphate + Menaquinol 8  (cytosol)
   Genes: PSHAa0189

190. Glycerone phosphate phosphohydrolase (alkaline optimum), EC 3.1.3.1
   H2O + Glycerone-phosphate <=> Phosphate + H+ + Glycerone  (cytosol)
   Genes: PSHAa2977 and PSHAa2976 and PSHAb0500

191. fumarate reductase, EC 1.3.99.1
   Fumarate + Menaquinol 8 <=> Succinate + Menaquinone 8  (cytosol)
   Genes: PSHAa1651 and PSHAa1650 and PSHAa1649 and PSHAa1648

192. O-Succinyl-L-homoserine succinate-lyase (adding cysteine), EC 4.2.99.9
   H+ + Succinate + Cystathionine <=> L-Cysteine + O-Succinyl-L-homoserine  (cytosol)
   Genes: PSHAa2723

193. Gly-Cys aminopeptidase, EC 3.4.11.2
   H2O + Gly-Cys <=> Glycine + L-Cysteine  (cytosol)
   Genes: (PSHAa0608) or (PSHAb0302) or (PSHAa1143 and PSHAa1484) or (PSHAa2037 and PSHAa2423) or (PSHAa1676) or (PSHAa2492)

194. Gly-Phe aminopeptidase, EC 3.4.11.2
   H2O + Gly-Phe <=> Glycine + L-Phenylalanine  (cytosol)
   Genes: (PSHAa0608) or (PSHAb0302) or (PSHAa1143 and PSHAa1484) or (PSHAa2037 and PSHAa2423) or (PSHAa1676) or (PSHAa2492)

195. aminopeptidase, EC 3.4.13.18
   H2O + gly-asp-L <=> Glycine + L-Aspartate  (cytosol)
   Genes: (PSHAa0608) or (PSHAb0302) or (PSHAa1143 and PSHAa1484) or (PSHAa2037 and PSHAa2423) or (PSHAa1676) or (PSHAa2492)

196. aminopeptidase
   H2O + gly-glu-L <=> L-Glutamate + Glycine  (cytosol)
   Genes: (PSHAa0608) or (PSHAb0302) or (PSHAa1143 and PSHAa1484) or (PSHAa2037 and PSHAa2423) or (PSHAa1676) or (PSHAa2492)

197. aminopeptidase
   H2O + ala-L-glu-L <=> L-Glutamate + L-Alanine  (cytosol)
   Genes: (PSHAa0608) or (PSHAb0302) or (PSHAa1143 and PSHAa1484) or (PSHAa2037 and PSHAa2423) or (PSHAa1676) or (PSHAa2492)

198. (5-Glutamyl)-peptide:amino-acid 5-glutamyltransferase, EC 2.3.2.2
   L-Glutamate + H+ + L-3-Cyanoalanine => H2O + CO2 + gamma-Glutamyl-3-aminopropiononitrile  (cytosol)
   Genes: PSHAa1566

199. 4-Hydroxy-L-glutamate:2-oxoglutarate aminotransferase, EC 2.6.1.23
   2-Oxoglutarate + 4-Hydroxy-L-glutamate <=> L-Glutamate + 4-Hydroxy-2-oxoglutarate  (cytosol)
   Genes: (PSHAa1323) or (PSHAa0956) or (PSHAa0059)

200. 10-Formyltetrahydrofolate:L-glutamate ligase (ADP-forming), EC 6.3.2.12
   ATP + L-Glutamate + 10-Formyltetrahydrofolate => ADP + Phosphate + H+ + 10-Formyl-THF-L-glutamate  (cytosol)
   Genes: PSHAa2073

201. aminopeptidase
   H2O + H+ + met-L-ala-L <=> L-Alanine + L-Methionine  (cytosol)
   Genes: (PSHAa0608) or (PSHAb0302) or (PSHAa1143 and PSHAa1484) or (PSHAa2037 and PSHAa2423) or (PSHAa1676) or (PSHAa2492)

202. aminopeptidase
   H2O + ala-L-Thr-L <=> L-Alanine + L-Threonine  (cytosol)
   Genes: (PSHAa0608) or (PSHAb0302) or (PSHAa1143 and PSHAa1484) or (PSHAa2037 and PSHAa2423) or (PSHAa1676) or (PSHAa2492)

203. aminopeptidase, EC 3.4.13.18
   H2O + Ala-His <=> L-Alanine + L-Histidine  (cytosol)
   Genes: (PSHAa0608) or (PSHAb0302) or (PSHAa1143 and PSHAa1484) or (PSHAa2037 and PSHAa2423) or (PSHAa1676) or (PSHAa2492)

204. aminopeptidase, EC 3.4.13.18
   H2O + Ala-Gln <=> L-Alanine + L-Glutamine  (cytosol)
   Genes: (PSHAa0608) or (PSHAb0302) or (PSHAa1143 and PSHAa1484) or (PSHAa2037 and PSHAa2423) or (PSHAa1676) or (PSHAa2492)

205. aminopeptidase, EC 3.4.13.18
   H2O + Ala-Leu <=> L-Alanine + L-Leucine  (cytosol)
   Genes: (PSHAa0608) or (PSHAb0302) or (PSHAa1143 and PSHAa1484) or (PSHAa2037 and PSHAa2423) or (PSHAa1676) or (PSHAa2492)

206. aminopeptidase, EC 3.4.13.18
   H2O + L-alanylglycine <=> Glycine + L-Alanine  (cytosol)
   Genes: (PSHAa0608) or (PSHAb0302) or (PSHAa1143 and PSHAa1484) or (PSHAa2037 and PSHAa2423) or (PSHAa1676) or (PSHAa2492)

207. aminopeptidase
   H2O + gly-asn-L <=> Glycine + L-Asparagine  (cytosol)
   Genes: (PSHAa0608) or (PSHAb0302) or (PSHAa1143 and PSHAa1484) or (PSHAa2037 and PSHAa2423) or (PSHAa1676) or (PSHAa2492)

208. Gly-Try aminopeptidase, EC 3.4.11.2
   H2O + Gly-Tyr <=> Glycine + L-Tyrosine  (cytosol)
   Genes: (PSHAa0608) or (PSHAb0302) or (PSHAa1143 and PSHAa1484) or (PSHAa2037 and PSHAa2423) or (PSHAa1676) or (PSHAa2492)

209. aldehyde dehydrogenase (aminoacetaldehyde, NAD)
   H2O + NAD + Aminoacetaldehyde <=> NADH + Glycine + 2 H+  (cytosol)
   Genes: PSHAb0219

210. aminopeptidase
   H2O + gly-pro-L <=> Glycine + H+ + L-Proline  (cytosol)
   Genes: (PSHAa0608) or (PSHAb0302) or (PSHAa1143 and PSHAa1484) or (PSHAa2037 and PSHAa2423) or (PSHAa1676) or (PSHAa2492)

211. Gly-Leu aminopeptidase, EC 3.4.11.2
   H2O + Gly-Leu <=> Glycine + L-Leucine  (cytosol)
   Genes: (PSHAa0608) or (PSHAb0302) or (PSHAa1143 and PSHAa1484) or (PSHAa2037 and PSHAa2423) or (PSHAa1676) or (PSHAa2492)

212. aminopeptidase, EC 3.4.13.18
   H2O + Gly-Met <=> Glycine + L-Methionine  (cytosol)
   Genes: (PSHAa0608) or (PSHAb0302) or (PSHAa1143 and PSHAa1484) or (PSHAa2037 and PSHAa2423) or (PSHAa1676) or (PSHAa2492)

213. aminopeptidase, EC 3.4.13.18
   H2O + Gly-Gln <=> Glycine + L-Glutamine  (cytosol)
   Genes: (PSHAa0608) or (PSHAb0302) or (PSHAa1143 and PSHAa1484) or (PSHAa2037 and PSHAa2423) or (PSHAa1676) or (PSHAa2492)

214. thiazole phosphate synthesis
   ATP + L-Tyrosine + L-Cysteine + 1-deoxy-D-xylulose5-phosphate => H2O + CO2 + PPi + AMP + L-Alanine + 4-Methyl-5--2-phosphoethyl-thiazole + 4-Hydroxy-benzylalcohol  (cytosol)
   Genes: (PSHAa0055 and PSHAa0483 and PSHAa0485) or (PSHAa0483 and PSHAa0485 and PSHAa1138) or (PSHAa0483 and PSHAa0485 and PSHAa1654)

215. aminopeptidase, EC 3.4.13.18
   H2O + ala-L-asp-L <=> L-Alanine + L-Aspartate  (cytosol)
   Genes: (PSHAa0608) or (PSHAb0302) or (PSHAa1143 and PSHAa1484) or (PSHAa2037 and PSHAa2423) or (PSHAa1676) or (PSHAa2492)

216. C15815 + L-Tyrosine + Iminoglycine => 4-Methyl-5-(2-phosphoethyl)-thiazole
   L-Tyrosine + Iminoglycine + C15815 <=> 4-Methyl-5--2-phosphoethyl-thiazole  (cytosol)
   Genes: PSHAa0483

217. L-phenylalanine,tetrahydrobiopterin:oxygen, EC 1.14.16.1
   O2 + L-Phenylalanine + Tetrahydrobiopterin => L-Tyrosine + 4a-Hydroxytetrahydrobiopterin  (cytosol)
   Genes: PSHAa2043

218. 4a-hydroxytetrahydrobiopterin hydro-lyase, EC 4.2.1.96
   4a-Hydroxytetrahydrobiopterin <=> H2O + Dihydrobiopterin  (cytosol)
   Genes: PSHAa2042

219. cysteine synthase (Thiosulfate), EC 4.2.99.8
   H2S2O3 + O-Acetyl-L-serine + trdrd <=> Acetate + Sulfite + L-Cysteine + trdox  (cytosol)
   Genes: PSHAa1918

220. peptide-methionine:thioredoxin-disulfide S-oxidoreductase, EC 1.8.4.12
   H2O + trdox + Peptide-L-methionine <=> trdrd + Peptide-L-methionine (R)-S-oxide  (cytosol)
   Genes: (PSHAa1087) or (PSHAa1444)

221. APSPTi, EC 1.8.4.10
   APS + trdrd => AMP + Sulfite + trdox  (cytosol)
   Genes: PSHAa0156

222. hydrogen peroxide reductase (thioredoxin), EC 1.11.1.-
   H2O2 + trdrd => 2 H2O + trdox  (cytosol)
   Genes: PSHAa0113 and PSHAb0519

223. fumarate reductase, EC 1.3.99.1
   Fumarate + 2-Demethylmenaquinol 8 <=> Succinate + 2-Demethylmenaquinone 8  (cytosol)
   Genes: PSHAa1651 and PSHAa1650 and PSHAa1649 and PSHAa1648

224. NADH dehydrogenase (demethylmenaquinone-8 & 0 protons), EC 1.6.5.2, 1.6.5.3
   NADH + H+ + 2-Demethylmenaquinone 8 => NAD + 2-Demethylmenaquinol 8  (cytosol)
   Genes: PSHAb0118

225. S-adenosylmethione:2-demethylmenaquinone methyltransferase
   S-Adenosyl-L-methionine + 2-Demethylmenaquinone 8 => S-Adenosyl-homocysteine + H+ + Menaquinone 8  (cytosol)
   Genes: PSHAa2926

226. Methyltransferase, EC 2.1.1.-
   S-Adenosyl-homocysteine + H+ + 5-Methyltetrahydropteroyltri-L-glutamate <=> S-Adenosyl-L-methionine + Tetrahydropteroyltri-L-glutamate  (cytosol)
   Genes: PSHAa1470

227. Biotin synthase, EC 2.8.1.6
   S-Adenosyl-L-methionine + S + Dethiobiotin => L-Methionine + H+ + BIOT + 5'-Deoxyadenosine  (cytosol)
   Genes: PSHAa1609

228. NADH dehydrogenase (menaquinone-8 & 0 protons), EC 1.6.5.3
   NADH + H+ + Menaquinone 8 => NAD + Menaquinol 8  (cytosol)
   Genes: PSHAb0118

229. dihydroorotic acid (menaquinone-8), EC 1.3.3.1
   S-Dihydroorotate + Menaquinone 8 => Orotate + Menaquinol 8  (cytosol)
   Genes: PSHAa1669

230. Phosphatidylglycerol synthase (n-C14:1), EC 2.7.8.5
   Glycerol-3-phosphate + CDP-1,2-ditetradec-7-enoylglycerol <=> CMP + Phosphatidylglycerophosphate ditetradec-7-enoyl  (cytosol)
   Genes: PSHAb0226 and PSHAa1914

231. phosphatidylglycerol phosphate phosphatase (n-C14:1), EC 3.1.3.27
   H2O + Phosphatidylglycerophosphate ditetradec-7-enoyl => Phosphate + H+ + Phosphatidylglycerol ditetradec-7-enoyl  (cytosol)
   Genes: PSHAa2368

232. Phospholipase A1 (phosphatidylglycerol, n-C14:1) (periplasm), EC 3.1.1.32
   H2O + Phosphatidylglycerol ditetradec-7-enoyl <=> H+ + tetradecenoate + 2-Acyl-sn-glycero-3-phosphoglycerol tetradec-7-enoyl  (cytosol)
   Genes: PSHAa0175

233. Phospholipase A2 (phosphatidylethanolamine, n-C14:1) (periplasm), EC 3.1.1.4
   H2O + phosphatidylethanolamine ditetradec-7-enoyl <=> H+ + tetradecenoate + 1-Acyl-sn-glycero-3-phosphoethanolamine tetradec-7-enoyl  (cytosol)
   Genes: PSHAa0175

234. Phospholipase A2 (phosphatidylglycerol, n-C14:1) (periplasm), EC 3.1.1.4
   H2O + Phosphatidylglycerol ditetradec-7-enoyl <=> H+ + tetradecenoate + 1-Acyl-sn-glycero-3-phosphoglycerol tetradec-7-enoyl  (cytosol)
   Genes: PSHAa0175

235. glycerol-3-phosphate acyltransferase (C18:1), EC 2.3.1.15
   Glycerol-3-phosphate + Octadecenoyl-ACP => ACP + 1-octadec-11-enoyl-sn-glycerol 3-phosphate  (cytosol)
   Genes: (PSHAa1810 and PSHAa2303) or (PSHAa0142)

236. 1-octadec-7-enoyl-sn-glycerol 3-phosphate O-acyltransferase (n-C18:1), EC 2.3.1.51
   Octadecenoyl-ACP + 1-octadec-11-enoyl-sn-glycerol 3-phosphate => ACP + 1,2-dioctadec-11-enoyl-sn-glycerol 3-phosphate  (cytosol)
   Genes: PSHAa2584

237. CDP-diacylglycerol synthetase (n-C18:1), EC 2.7.7.41
   CTP + 1,2-dioctadec-11-enoyl-sn-glycerol 3-phosphate <=> PPi + CDP-1,2-dioctadec-11-enoylglycerol  (cytosol)
   Genes: PSHAa2031

238. Phosphatidylserine syntase (n-C18:1), EC 2.7.8.8
   L-Serine + CDP-1,2-dioctadec-11-enoylglycerol => CMP + H+ + phosphatidylserine dioctadec-11-enoyl  (cytosol)
   Genes: PSHAa1719

239. Phosphatidylserine decarboxylase (n-C18:1), EC 4.1.1.65
   2 H+ + phosphatidylserine dioctadec-11-enoyl <=> CO2 + phosphatidylethanolamine dioctadec-11-enoyl  (cytosol)
   Genes: PSHAa0486

240. Phospholipase A1 (phosphatidylethanolamine, n-C18:1) (periplasm), EC 3.1.1.32
   H2O + phosphatidylethanolamine dioctadec-11-enoyl <=> H+ + octadecenoate + 2-Acyl-sn-glycero-3-phosphoethanolamine octadec-11-enoyl  (cytosol)
   Genes: PSHAa0175

241. Phospholipase A1 (phosphatidate, n-C18:1) (periplasm), EC 3.1.1.32
   H2O + 1,2-dioctadec-11-enoyl-sn-glycerol 3-phosphate <=> H+ + octadecenoate + 2-octadec-11-enoyl-sn-glycerol 3-phosphate  (cytosol)
   Genes: PSHAa0175

242. diacylglycerol kinase (n-C18:1), EC 2.7.1.107
   ATP + 1,2-Diacyl-sn-glycerol dioctadec-11-enoyl <=> ADP + 1,2-dioctadec-11-enoyl-sn-glycerol 3-phosphate  (cytosol)
   Genes: (PSHAa2773) or (PSHAa2786)

243. fatty-acid--CoA ligase (hexadecenoate), peroxisomal, EC 6.2.1.3
   ATP + CoA + H+ + hexadecenoate => PPi + AMP + Hexadecenoyl-CoA  (cytosol)
   Genes: (PSHAa1394 and PSHAb0502) or (PSHAa2132 and PSHAa2134)

244. Phospholipase A2 (phosphatidate, n-C16:1) (periplasm), EC 3.1.1.4
   H2O + 1,2-dihexadec-9-enoyl-sn-glycerol 3-phosphate <=> H+ + hexadecenoate + 1-hexadec-9-enoyl-sn-glycerol 3-phosphate  (cytosol)
   Genes: PSHAa0175

245. Phospholipase A2 (phosphatidylglycerol, n-C16:1) (periplasm), EC 3.1.1.4
   H2O + Phosphatidylglycerol dihexadec-9-enoyl <=> H+ + hexadecenoate + 1-Acyl-sn-glycero-3-phosphoglycerol hexadec-9-enoyl  (cytosol)
   Genes: PSHAa0175

246. 1-hexadecanoyl-sn-glycerol 3-phosphate O-acyltransferase (n-C16:0), EC 2.3.1.51
   Palmitoyl-ACP + 1-hexadecanoyl-sn-glycerol 3-phosphate => ACP + 1,2-dihexadecanoyl-sn-glycerol 3-phosphate  (cytosol)
   Genes: PSHAa2584

247. Phospholipase A2 (phosphatidylglycerol, n-C12:0) (periplasm), EC 3.1.1.4
   H2O + Phosphatidylglycerol didodecanoyl <=> H+ + ddca + 1-Acyl-sn-glycero-3-phosphoglycerol dodecanoyl  (cytosol)
   Genes: PSHAa0175

248. 1-tetradec-7-enoyl-sn-glycerol 3-phosphate O-acyltransferase (n-C14:1), EC 2.3.1.51
   Tetradecenoyl-ACP + 1-tetradec-7-enoyl-sn-glycerol 3-phosphate => ACP + 1,2-ditetradec-7-enoyl-sn-glycerol 3-phosphate  (cytosol)
   Genes: PSHAa2584

249. CDP-diacylglycerol synthetase (n-C14:1), EC 2.7.7.41
   CTP + 1,2-ditetradec-7-enoyl-sn-glycerol 3-phosphate <=> PPi + CDP-1,2-ditetradec-7-enoylglycerol  (cytosol)
   Genes: PSHAa2031

250. Phosphatidylserine syntase (n-C14:1), EC 2.7.8.8
   L-Serine + CDP-1,2-ditetradec-7-enoylglycerol => CMP + H+ + phosphatidylserine ditetradec-7-enoyl  (cytosol)
   Genes: PSHAa1719

251. Phosphatidylserine decarboxylase (n-C14:1), EC 4.1.1.65
   2 H+ + phosphatidylserine ditetradec-7-enoyl <=> CO2 + phosphatidylethanolamine ditetradec-7-enoyl  (cytosol)
   Genes: PSHAa0486

252. myristoyl-1-acylglycerol-3-phosphate O-acyltransferase, EC 2.3.1.51
   Myristoyl-CoA + 1-tetradecanoyl-sn-glycerol 3-phosphate => CoA + 1,2-ditetradecanoyl-sn-glycerol 3-phosphate  (cytosol)
   Genes: PSHAa2584

253. CDP-diacylglycerol synthetase (n-C14:0), EC 2.7.7.41
   CTP + 1,2-ditetradecanoyl-sn-glycerol 3-phosphate <=> PPi + CDP-1,2-ditetradecanoylglycerol  (cytosol)
   Genes: PSHAa2031

254. Phosphatidylserine syntase (n-C14:0), EC 2.7.8.8
   L-Serine + CDP-1,2-ditetradecanoylglycerol => CMP + H+ + phosphatidylserine ditetradecanoyl  (cytosol)
   Genes: PSHAa1719

255. Phosphatidylserine decarboxylase (n-C14:0), EC 4.1.1.65
   2 H+ + phosphatidylserine ditetradecanoyl <=> CO2 + phosphatidylethanolamine ditetradecanoyl  (cytosol)
   Genes: PSHAa0486

256. diacylglycerol kinase (n-C14:0), EC 2.7.1.107
   ATP + 1,2-Diacyl-sn-glycerol ditetradecanoyl <=> ADP + 1,2-ditetradecanoyl-sn-glycerol 3-phosphate  (cytosol)
   Genes: (PSHAa2773) or (PSHAa2786)

257. 1-tetradecanoyl-sn-glycerol 3-phosphate O-acyltransferase (n-C14:0), EC 2.3.1.51
   Myristoyl-ACP + 1-tetradecanoyl-sn-glycerol 3-phosphate => ACP + 1,2-ditetradecanoyl-sn-glycerol 3-phosphate  (cytosol)
   Genes: PSHAa2584

258. 4-methyl-3-oxo-hexanoyl-ACP:NADP+ oxidoreductase, EC 1.1.1.0
   NADPH + H+ + 4-methyl-3-oxo-hexanoyl-ACP <=> NADP + 4-methyl-3-hydroxy-hexanoyl-ACP  (cytosol)
   Genes: (PSHAa1885 and PSHAa0894 and PSHAa2129 and PSHAa2151) or (PSHAa1808) or (PSHAa0875) or (PSHAa0891)

259. 4-methyl-3-hydroxy-hexanoyl-ACP hydro-lyase, EC 4.2.1.0
   4-methyl-3-hydroxy-hexanoyl-ACP <=> H2O + 4-methyl-trans-hex-2-enoyl-ACP  (cytosol)
   Genes: PSHAa2025

260. 4-methyl-trans-hex-2-enoyl-ACP:NAD+ oxidoreductase (A-specific), EC 1.3.1.0
   NADH + H+ + 4-methyl-trans-hex-2-enoyl-ACP => NAD + 4-methyl-hexanoyl-ACP  (cytosol)
   Genes: PSHAa0879

261. 4-methyl-hexanoyl-ACP:malonyl-[acyl-carrier-protein] C-acyltransferase (decarboxylating), EC 2.3.1.0
   H+ + Malonyl-acyl-carrierprotein- + 4-methyl-hexanoyl-ACP => CO2 + ACP + 6-methyl-3-oxo-octanoyl-ACP  (cytosol)
   Genes: (PSHAa1806 and PSHAb0304) or (PSHAb0304 and PSHAa1382)

262. 6-methyl-3-oxo-octanoyl-ACP:NADP+ oxidoreductase, EC 1.1.1.0
   NADPH + H+ + 6-methyl-3-oxo-octanoyl-ACP <=> NADP + 6-methyl-3-hydroxy-octanoyl-ACP  (cytosol)
   Genes: (PSHAa1885 and PSHAa0894 and PSHAa2129 and PSHAa2151) or (PSHAa1808) or (PSHAa0875) or (PSHAa0891)

263. 6-methyl-3-hydroxy-octanoyl-ACP hydro-lyase, EC 4.2.1.0
   6-methyl-3-hydroxy-octanoyl-ACP <=> H2O + 6-methyl-trans-oct-2-enoyl-ACP  (cytosol)
   Genes: PSHAa2025

264. 6-methyl-trans-oct-2-enoyl-ACP:NAD+ oxidoreductase (A-specific), EC 1.3.1.0
   NADH + H+ + 6-methyl-trans-oct-2-enoyl-ACP => NAD + 6-methyl-octanoyl-ACP  (cytosol)
   Genes: PSHAa0879